Pathway figure: G-protein—coupled receptors, hedgehog signaling and primary cilia
Paper: G-protein—coupled receptors, hedgehog signaling and primary cilia. Saikat Mukhopadhyay, et al. Semin Cell Dev Biol. ;0:63-72. PMC4130902, F2
Text mining of the figure suggests these Homo sapiens genes: GLI2, SUFU, EVC, EFCAB7, EVC2, IQCE, SHH, SMO, GLI3
Text mining of the figure suggests these Mus musculus genes: Gli2, Sufu, Evc, Efcab7, Evc2, Iqce, Shh, Smo, Gli3

Caption: Left, Gpr161 localizes to primary cilia in a Tulp3/IFT-A-dependent manner []. Constitutive activity of Gpr161 leads to increase in cAMP levels in a Gαs-coupled manner. Gαs also functions as a negative regulator of Hh signaling in the neural tube []. Currently, ligands that could modulate Gpr161 activity are unknown. Gpr161 activity in cilia could increase ciliary cAMP pools, resulting in PKA activity in close proximity in the basal body [], promoting Gli3 processing. Right, Shh activity removes Gpr161 from cilia [], possibly preventing ciliary activation of PKA. Other factors that modulate Shh-mediated activity include activity of PACAP receptor, PAC1 that can affect global PKA activity in the cerebellar granular progenitor neurons [], and atypical protein kinase C τ/λ (aPKC-τ/λ) that functions in a positive feedback circuit to phosphorylate and activate Gli1 in the context of basal cell carcinoma [].
